Pathway figure: Guhong Injection Protects Against Apoptosis in Cerebral Ischemia by Maintaining Cerebral Microvasculature and Mitochondrial Integrity Through the PI3K/AKT Pathway
Paper: Guhong Injection Protects Against Apoptosis in Cerebral Ischemia by Maintaining Cerebral Microvasculature and Mitochondrial Integrity Through the PI3K/AKT Pathway. Huifen Zhou, et al. Front Pharmacol. 2021;12:650983. PMC8155598, F16

Caption: Schematic illustration showing that Guhong injection protected antiapoptosis and the integrity of the cerebral microvasculature and mitochondria through the PI3K/Akt signaling pathways under cerebral ischemia.
